Alpha,alpha-trehalose-phosphate synthase [UDP-forming] 56 kDa subunit (TPS1, YBR126C, UniProt Q00764); also called General glucose sensor subunit 1, Glycogen metabolism control protein GLC6, Trehalose synthase complex catalytic subunit TPS1, Trehalose-6-phosphate synthase, UDP-glucose-glucosephosphate glucosyltransferase

Organism: Saccharomyces cerevisiae S288C
EC: 2.4.1.15
Location: Cytoplasm
General function: Involved in catalytic activity
Specific function: Synthase catalytic subunit of the trehalose synthase complex that catalyzes the production of trehalose from glucose-6- phosphate and UDP-glucose in a two step process. Can function independently of the complex

Pathways
Starch and sucrose metabolism (PW002481); Starch and sucrose metabolism (ec00500)

Reactions
Uridine diphosphate glucose + alpha-D-glucose 6 phosphate => Uridine 5'-diphosphate + Trehalose 6-phosphate
Trehalose 6-phosphate + water <=> Trehalose + phosphate

Metabolites
Trehalose; Trehalose 6-phosphate; Uridine diphosphate glucose; alpha,alpha-trehalose 6-phosphate; Uridine 5'-diphosphate; UDP-D-glucose; water; phosphate; Glucose 6-phosphate; alpha-D-glucose 6 phosphate

Gene Ontology
Function: UDP-glucosyltransferase activity; alpha,alpha-trehalose-phosphate synthase (UDP-forming) activity; catalytic activity; transferase activity; transferase activity, transferring glycosyl groups; UDP-glycosyltransferase activity
Process: metabolic process; primary metabolic process; carbohydrate metabolic process; oligosaccharide metabolic process; disaccharide metabolic process; trehalose metabolic process; trehalose biosynthetic process

References
PMID 2521486, PMID 1425702, PMID 8467996, PMID 1315471, PMID 8355617, PMID 8150278, PMID 8404905, PMID 11059292, PMID 8091856, PMID 7813418, PMID 17322287, PMID 7900426, PMID 2546763, PMID 8404904, PMID 9194697, PMID 9837904, PMID 14562095, PMID 14562106, PMID 18407956